Kinetic measurements of one enzymatic reaction
Homo sapiens: non-specific serine/threonine protein kinase (EC 2.7.11.1).
  - forward direction; rate law Michaelis-Menten; recombinant; pH 7.5, 30 °C; concentration(Arg-Pro-Arg-Thr-Val-Ser-Phe) 0 to 3e-05 M, concentration(unknown compound) 3.333e-09 M s^-1, Vmax 6.083e-06 mol s^-1 g^-1, concentration(ATP) 0.0001 M, Km(Arg-Pro-Arg-Thr-Val-Ser-Phe) 3e-05 M

Reaction: ATP + Arg-Pro-Arg-Thr-Val-Ser-Phe <-> ADP + Arg-Pro-Arg-Thr-Val-Ser-phosphate-Phe (SABIO-RK)